Dehydroepiandrosterone
Oryzias latipes, Comparative Toxicogenomics Database, MeSH D003687

Interactions in context:
- Dehydroepiandrosterone inhibits the reaction [Benzo(a)pyrene results in increased expression of and results in increased activity of CYP1A protein] (PMID 15519607)
